CHRNA10 (Homo sapiens): relations recorded in Comparative Toxicogenomics Database
This database curates links between chemicals and genes. Its gene-to-gene pairs are inferred by rule, often only because both genes are linked to the same chemical, so the cited papers may not show a direct effect.

CHRNA10 has its state changed by ACHE [PMID 18602458, 22240983, 22542756]; ALB [PMID 18602458, 26902639, 31362050]; BCHE [PMID 18602458, 23178380]; BDNF [PMID 18602458, 30200437]; CHD8 [PMID 18602458, 34259569]; MTHFR [PMID 18602458]; PON1 [PMID 18602458, 21329748, 21807078, 22414384, 31981688]; SLURP1 [PMID 18602458, 24365495].
CHRNA10 is affected by BKM120 [PMID 36139627]; CGP 52608 [PMID 28238834]; Delta(9)-tetrahydrocannabinol [PMID 29691375]; N(alpha)-methyl-L-tryptophan [PMID 31054353]; acetylcholine [PMID 18602458]; aflatoxin B1 [PMID 27153756]; aristolochic acid A [PMID 33212167]; benzene [PMID 19162166]; benzo[a]pyrene [PMID 27901495]; cisplatin [PMID 27392435]; ethylbenzene [PMID 18602458]; m-xylene [PMID 18602458]; o-xylene [PMID 18602458]; ozone [PMID 35430440]; p-xylene [PMID 18602458]; paracetamol [PMID 26690555]; quercetin [PMID 21632981]; silicon dioxide [PMID 25895662]; sotorasib [PMID 36139627]; trametinib [PMID 36139627].
CHRNA10 is in a complex with CHRNA9 [PMID 11752216]; RORA.